MNXR170612: S-adenosyl-L-methionine:(+)-kolavelool O-methyltransferase

Reaction: S-adenosyl-L-homocysteine (MNXM1102167) + H(+) (MNXM1) + (+)-O-methylkolavelool (MNXM745839) = S-adenosyl-L-methionine (MNXM1363767) + (+)-kolavelool (MNXM745489)
Mass and charge balanced.
Compounds:
- S-adenosyl-L-homocysteine (MNXM1102167; chebi:57856), C14H20N6O5S, charge 0, SMILES NC1=NC=NC2=C1N=CN2[C@@H]1O[C@H](CSCC[C@H]([NH3+])C(=O)[O-])[C@@H](O)[C@H]1O
- H(+) (MNXM1; mnx:PROTON), H, charge 1, SMILES [H+]
- (+)-O-methylkolavelool (MNXM745839; chebi:139480), C21H36O, charge 0, SMILES C=CC(C)(CC[C@]1(C)[C@@H](C)CC[C@]2(C)C(C)=CCC[C@@H]12)OC
- S-adenosyl-L-methionine (MNXM1363767; chebi:59789), C15H23N6O5S, charge 1, SMILES C[S+](CC[C@H]([NH3+])C(=O)[O-])C[C@H]1O[C@@H](N2C=NC3=C2N=CN=C3N)[C@H](O)[C@@H]1O
- (+)-kolavelool (MNXM745489; chebi:138313), C20H34O, charge 0, SMILES C=CC(C)(O)CC[C@]1(C)[C@@H](C)CC[C@]2(C)C(C)=CCC[C@@H]12
EC numbers: 2.1.1.347 ((+)-O-methylkolavelool synthase)

The same reaction in each source database:
- KEGG R11954 (S-adenosyl-L-methionine:(+)-kolavelool O-methyltransferase): S-Adenosyl-L-methionine + (+)-Kolavelool <=> S-Adenosyl-L-homocysteine + (+)-O-Methylkolavelool
- MetaCyc RXN-18974: S-adenosyl-L-methionine + (+)-kolavelool => S-adenosyl-L-homocysteine + (+)-O-methylkolavelool + H+
- Rhea 55968: (+)-kolavelool + S-adenosyl-L-methionine = (+)-O-methylkolavelool + S-adenosyl-L-homocysteine + H(+)
- ModelSEED rxn48269: S-Adenosyl-L-methionine + CPD-20431 = S-Adenosyl-homocysteine + H+ + (+)-O-methylkolavelool
